Relations of Homo sapiens GANAB in KEGG, through Pathway Commons
The pairs below are inferred automatically from reactions and complexes. Any citations are for those, not for the pair itself.

GANAB catalyses a step that follows the step catalysed by GBA3; GLA; TREH.
GANAB catalyses a step that precedes the step catalysed by GBA3.